GPR32 (G protein-coupled receptor 32)
Signalling relations curated in SPIKE. Organism: Homo sapiens.

- Member of: Rhodopsin-gamma (family)